LONRF1 (Homo sapiens): relations recorded in Comparative Toxicogenomics Database
Pathway Commons computed the links between genes from records about chemicals. Many just mean that two genes share a chemical or a treatment in the cited papers.

LONRF1 is affected by 17beta-hydroxy-5alpha-androstan-3-one [PMID 29581250]; CGP 52608 [PMID 28238834]; aristolochic acid A [PMID 33212167]; arsenite(3-) [PMID 22959463]; benzo[a]pyrene [PMID 26238291, 27901495]; benzo[a]pyrene diol epoxide I [PMID 26238291]; bisphenol A [PMID 22576693]; butanal [PMID 26079696]; cadmium dichloride [PMID 21457566]; cisplatin [PMID 27594783]; clothianidin [PMID 31626844]; cyclosporin A [PMID 25562108, 27989131]; diallyl trisulfide [PMID 34995734]; ethyl methanesulfonate [PMID 23649840]; fluoxetine [PMID 37386098]; formaldehyde [PMID 20655997]; leflunomide [PMID 28988120]; methyl methanesulfonate [PMID 23649840]; methylmercury chloride [PMID 28001369]; nickel atom [PMID 24768652]; niclosamide [PMID 31398420, 36318118]; quercetin [PMID 21632981]; sodium arsenite [PMID 34032870]; sunitinib [PMID 31533062]; testosterone [PMID 33359661].
LONRF1 is affected by urethane [PMID 28818685]; valproic acid [PMID 17963808, 23179753, 25979313, 29154799].
LONRF1 is in a complex with RORA.